Undecaprenol (cpd01352) in ModelSEED biochemistry

formula C56H92, charge 0, mass 766.0; SMILES CC/C=C(\C)CC/C=C(\C)CC/C=C(\C)CC/C=C(\C)CC/C=C(\C)CC/C=C(\C)CC/C=C(\C)CC/C=C(\C)CC/C=C(\C)CC/C=C(\C)CCC=C(C)C; InChIKey VAJPCGVYTGDDAV-RPAYVJDFSA-N

KEGG C01968; BiGG udcp

Consumed in:
- ATP + Undecaprenol => ADP + H+ + Undecaprenylphosphate (rxn03900, EC 2.7.1.66)
- ATP + Undecaprenol => ADP + H+ + di-trans,poly-cis-Undecaprenyl phosphate (rxn30545)